Glycine Degradation

ModelSEED biochemistry holds 9 reactions in this class.

Broader classes: Proteinogenic Amino Acid Degradation; Amino Acid Degradation; Degradation/Utilization/Assimilation

Pathways whose reactions all fall in this class (4):
- creatine biosynthesis (2 reactions)
- glycine biosynthesis II (4 reactions)
- glycine cleavage (4 reactions)
- glycine degradation (Stickland reaction) (3 reactions)